Pathway figure: Pathways of PtdEtn biosynthesis
Paper: Roles of Phosphatidylethanolamine and of Its Several Biosynthetic  Pathways in Saccharomyces cerevisiae. Ruth Birner, et al. Mol Biol Cell. 2001 Apr;12(4):997-1007. PMC32282, Figure 1
Automatic matches of the figure's words to Homo sapiens gene names (unchecked): DDIT3

Caption: Pathways of PtdEtn biosynthesis. Biosynthesis of PtdEtn in S. cerevisiae occurs by three pathways, namely, the de novo or CDP-DAG pathway (thick arrows) via either 1) mitochondrial Psd1p or 2) Psd2p, and 3) the CDP-ethanolamine branch of the Kennedy pathway (thin arrows).
